MNXR148912: carbon monoxide, water:cytochrome b-561 oxidoreductase

Reaction: 2 ferricytochrome b-561 + carbon monoxide(1+) + H2O = 2 ferrocytochrome b-561 + CO2
Not balanced or not checked.
Compounds:
- ferricytochrome b-561 (MNXM11552; chebi:16078)
- carbon monoxide(1+) (MNXM726638; chebi:58072), CHO, charge 1, SMILES [H]C#[O+]
- H2O (WATER; mnx:WATER), H2O, charge 0, SMILES [H]O[H]
- ferrocytochrome b-561 (MNXM11557; chebi:15910)
- CO2 (MNXM13; chebi:16526), CO2, charge 0, SMILES O=C=O
EC numbers: 1.2.2.4 (Deleted entry)

The same reaction in each source database:
- ModelSEED rxn06766 (carbon monoxide, water:cytochrome b-561 oxidoreductase; R04698): H2O + CO + 2 Ferricytochrome b-561 = CO2 + 2 H+ + 2 Ferrocytochrome b-561
- ModelSEED rxn17204 (carbon monoxide oxygenase (cytochrome b-561); 1.2.2.4-RXN.c; CO dehydrogenase; carbon monoxide oxidase; carbon monoxide,water:cytochrome b-561 oxidoreductase; carbon monoxide:methylene blue oxidoreductase; carbon-monoxide dehydrogenase; carbon-monoxide dehydrogenase (cytochrome b-561)): H2O + CO + 2 Cytochromes-B561-Ox = CO2 + 2 H+ + 2 Cytochromes-B561-Red
